Organism: Homo sapiens
Location: Cell membrane; Multi-pass membrane protein; Cell junction; synapse; postsynaptic cell membrane
General function: Involved in ionotropic glutamate receptor activity
Specific function: NMDA receptor subtype of glutamate-gated ion channels with reduced single-channel conductance, low calcium permeability and low voltage-dependent sensitivity to magnesium. Mediated by glycine
Domains: Lig_chan (PF00060), SBP_bac_3 (PF00497)

## Associated metabolites
Calcium; Magnesium; L-Glutamic acid (PMID 17139284, 17016423); Glycine (PMID 17502428); Trifluoroacetic acid (PMID 8968191); Orphenadrine (PMID 17139284, 17016423, 8788072)

## Gene Ontology
Component: cell part; outer membrane-bounded periplasmic space; periplasmic space; membrane
Function: transmembrane transporter activity; ionotropic glutamate receptor activity; glutamate receptor activity; extracellular-glutamate-gated ion channel activity; excitatory extracellular ligand-gated ion channel activity; extracellular ligand-gated ion channel activity; ligand-gated ion channel activity; ion channel activity; ion transmembrane transporter activity; substrate-specific transmembrane transporter activity; signal transducer activity; transmembrane receptor activity; receptor activity; molecular transducer activity; transporter activity
Process: ion transport; transport; establishment of localization

## References
PMID 15057824, PMID 11735224, PMID 11717388, PMID 15722182

Protein: Glutamate [NMDA] receptor subunit 3B (gene GRIN3B, UniProt O60391, HMDBP01639, locus 19p13.3); also called N-methyl-D-aspartate receptor subtype 3B, NMDAR3B, NR3B